Pathway figure: Introducing melatonin to the horticultural industry: physiological roles, potential applications, and challenges
Paper: Introducing melatonin to the horticultural industry: physiological roles, potential applications, and challenges. Tengteng Gao, et al. Hortic Res. 2022;9:uhac094. PMC9297156, F5

Caption: Chemical synthesis and microbial synthesis of melatonin. The biosynthesis pathway of melatonin as reported by He et al. [] (A) and Verspui et al. [] (B). (C) The melatonin biosynthesis pathway constructed in Escherichia coli.
